Curated chemical-gene interactions, Comparative Toxicogenomics Database
Organism: Rattus norvegicus

Effects on cell and tissue processes:
- [Isoniazid results in increased bile acid metabolic process] which results in increased abundance of the compound, in Serum (PMID 32673658)
- [Soot affects regulation of metabolic process] which results in increased abundance of the compound, in Serum (PMID 31437482)

Compound: glycolithocholic acid (MeSH C027746)
